SynGO synapse annotation of Vps35
Organism: Mus musculus
Type: Gene Ontology causal activity model
Rationale: From Results section: "Golgi staining analysis showed that the spine densities of both apical and basal dendrites of CA1 pyramidal neurons were reduced in VPS35+/m hippocampus, compared with that of WT controls (Figs. 1a, b). Further examining mature and immature spines (revealed by spine morphology as illustrated in Fig. 1c) demonstrated an obvious reduction of mature spines in VPS35-deficient CA1 hippocampal neurons (Fig. 1a, b). No difference was observed in spine density or morphology in cortical layer 2 pyramidal neurons between VPS35+/+ and +/m brain (Fig. 1d, e). In contrast, the spine density reduction was detected in cortical layer 5 pyramidal neurons of VPS35+/m brain (Fig. 1f, g)." "VPS35+/m hippocampal neurons displayed reduced spine numbers per 10 μm, compared with that of WT control neurons (Fig. 2a, b). In particular, the mature spines such as mushroom spines were largely decreased (Fig. 2c). However, the number of filopodia-like spines, which are usually considered as immature spines, was increased in VPS35-deficient neurons (Fig. 2c). A similar spine deficit was also detected in VPS35+/m hippocampal neurons at DIV 18 by phalloidin staining, which labels F-actin (Figs. 2d, e). Moreover, VPS35+/m cortical neurons showed the similar spine defect (Additional file 1: Figure S1B)." "We thus further analyzed the number of synapses in the hippocampus by transmission electron microscopy (EM). The excitatory synapse was indeed decreased in VPS35+/m hippocampus, compared with that of WT controls (Fig. 3d, e)." "...the spine deficit (e.g., reduced mature spines) due to VPS35-deficiency was restored by expression of GFP-GluA2, but not GFP-GluA1 (Fig. 6a-c)." 7/6/2018 Pim - I have made a second annotation to term 'regulation of synapse maturation'. Experimental description: From M&M section: "VPS35 mutant mice were generated by injection of mutant embryonic stem (ES) cells obtained from Bay Genomics as described previously"
Gene products: Vps35

Annotated activities:
1. activity of Vps35 [PMID 26521016]
   part of: regulation of postsynapse assembly (occurs in cerebral cortex) [PMID 26521016]
2. activity of Vps35 [PMID 26521016]
   part of: regulation of postsynapse assembly (occurs in glutamatergic synapse (part of hippocampal formation)) [PMID 26521016]